ONECUT2: pathway-derived functional interactions
Reactome functional interaction network. Organism: Homo sapiens.

ONECUT2 is acted on by [expression control] CTBP2.